Arginine and proline metabolism and Non enzymatic in Kluyveromyces lactis NRRL Y-1140
Subsystem of OptFlux repository model iOD907, a genome-scale metabolic model of Kluyveromyces lactis NRRL Y-1140. It holds 2 reactions.

1. R03314 C3 (L-Glutamate5-semialdehyde<=>(S)-1-Pyrroline-5-carboxylate+H2O) (00500)
   C01165_L-Glutamate 5-semialdehyde_C5H9NO3 ⇌ C00001 H2O + C03912 (S)-1-Pyrroline-5-carboxylate  (cytoplasmic)
   KEGG R03314

2. R03249 C3 (5-Amino-2-oxopentanoicacid<=>1-Pyrroline-2-carboxylate+H2O) (00853)
   C01110_5-Amino-2-oxopentanoic acid_C5H9NO3 ⇌ C00001 H2O + C03564 1-Pyrroline-2-carboxylate  (cytoplasmic)
   KEGG R03249